Thiamine diphosphate biosynthesis in Thiobacillus denitrificans (strain ATCC 25259 / T1)

Class: Cofactor biosynthesis

Member: Phosphomethylpyrimidine synthase, gene thiC (Tbd_2694), UniProt Q3SFG3, EC 4.1.99.17
  5-amino-1-(5-phospho-beta-D-ribosyl)imidazole + S-adenosyl-L-methionine = 4-amino-2-methyl-5-(phosphooxymethyl)pyrimidine + CO + 5'-deoxyadenosine + formate + L-methionine + 3 H(+) [RHEA:24840]
  Cofactors: [4Fe-4S] cluster
  Function: Catalyzes the synthesis of the hydroxymethylpyrimidine phosphate (HMP-P) moiety of thiamine from aminoimidazole ribotide (AIR) in a radical S-adenosyl-L-methionine (SAM)-dependent reaction.
  Evidence for the pathway: by sequence model
Member: Thiazole synthase, gene thiG (Tbd_2126), UniProt Q3SH10, EC 2.8.1.10
  [ThiS sulfur-carrier protein]-C-terminal-Gly-aminoethanethioate + 2-iminoacetate + 1-deoxy-D-xylulose 5-phosphate = [ThiS sulfur-carrier protein]-C-terminal Gly-Gly + 2-[(2R,5Z)-2-carboxy-4-methylthiazol-5(2H)-ylidene]ethyl phosphate + 2 H2O + H(+) [RHEA:26297]
  Location: Cytoplasm
  Function: Catalyzes the rearrangement of 1-deoxy-D-xylulose 5-phosphate (DXP) to produce the thiazole phosphate moiety of thiamine. Sulfur is provided by the thiocarboxylate moiety of the carrier protein ThiS. In vitro, sulfur can be provided by H(2)S.
  Evidence for the pathway: by sequence model

Sub-pathway: thiamine phosphate from 4-amino-2-methyl-5-diphosphomethylpyrimidine and 4-methyl-5-(2-phosphoethyl)-thiazole
Step 1 of 1: Thiamine-phosphate synthase, gene thiE (Tbd_2556), UniProt Q3SFU7, EC 2.5.1.3
  2-[(2R,5Z)-2-carboxy-4-methylthiazol-5(2H)-ylidene]ethyl phosphate + 4-amino-2-methyl-5-(diphosphooxymethyl)pyrimidine + 2 H(+) = thiamine phosphate + CO2 + diphosphate [RHEA:47844]
  2-(2-carboxy-4-methylthiazol-5-yl)ethyl phosphate + 4-amino-2-methyl-5-(diphosphooxymethyl)pyrimidine + 2 H(+) = thiamine phosphate + CO2 + diphosphate [RHEA:47848]
  4-methyl-5-(2-phosphooxyethyl)-thiazole + 4-amino-2-methyl-5-(diphosphooxymethyl)pyrimidine + H(+) = thiamine phosphate + diphosphate [RHEA:22328]
  Cofactors: Mg(2+)
  Function: Condenses 4-methyl-5-(beta-hydroxyethyl)thiazole monophosphate (THZ-P) and 2-methyl-4-amino-5-hydroxymethyl pyrimidine pyrophosphate (HMP-PP) to form thiamine monophosphate (TMP).
  Evidence for the pathway: by sequence model
